A glycan

[Properties]
Mass: 412.3 (Cer)
Composition: (Gal)1 (Kdn)1 (Cer)1

Name of this glycan: GM4 analog
KEGG glycan G03196
Also called: (Gal)1 (Kdn)1 (Cer)1

[Cross-references]
CCSD
GlyTouCan: G82612XX
JCGGDB: JCGG-STR024207
